Source: MetaCyc pathway diagram

Processes:
1. A + all-trans-lycopene => A(H2) + all-trans-3,4-didehydrolycopene
   catalysed by: NCU00552
2. all-trans-3,4-didehydrolycopene => torulene
   catalysed by: apo-4'-lycopenoate cyclase / 3,4-didehydrolycopene cyclase
3. O2 + torulene => 3-methyl-2-butenal + 4'-apo-β-carotenal
   catalysed by: carotenoid oxygenase
4. H2O + NAD+ + 4'-apo-β-carotenal => neurosporaxanthin + 2 H+ + NADH
   catalysed by: apo-4'-lycopenal dehydrogenase
5. all-trans-3,4-didehydrolycopene => apo-4'-lycopenal
   catalysed by: carotenoid oxygenase
6. apo-4'-lycopenal + H2O + NAD(P)+ => apo-4'-lycopenoate + H+ + NADPH
   catalysed by: apo-4'-lycopenal dehydrogenase
7. apo-4'-lycopenoate => neurosporaxanthin
   catalysed by: apo-4'-lycopenoate cyclase / 3,4-didehydrolycopene cyclase

This is the pathway neurosporaxanthin biosynthesis

Identifier: PWY-6681
